# cytochrome P450 TylI
KEGG ortholog K15992
Symbol: tylI, CYP113B

Reactions catalysed
* 5-O-beta-D-Mycaminosyltylactone + 2 NADPH + 2 Oxygen + 2 H+ <=> 20-Oxo-5-O-beta-mycaminosyltylactone + 2 NADP+ + 3 H2O (R06449)

Pathways
* Biosynthesis of 12-, 14- and 16-membered macrolides (map00522)
* Type I polyketide structures (map01052)
* Metabolic pathways (map01100)
* Biosynthesis of secondary metabolites (map01110)

Modules
* Tylosin biosynthesis, methylmalonyl-CoA + malonyl-CoA => tylactone => tylosin (M00773)

Functional classification
* KEGG Orthology (KO) > Brite Hierarchies > Protein families: metabolism > Polyketide biosynthesis proteins
* KEGG Orthology (KO) > Brite Hierarchies > Protein families: metabolism > Cytochrome P450
* Polyketide biosynthesis proteins > Polyketide tailoring proteins > Oxygenase
* Cytochrome P450 > Cytochrome P450, bacteria type > CYP113 family

Cross-references
* COG: COG2124

References
* Rawlings BJ. Type I polyketide biosynthesis in bacteria (part B). Nat Prod Rep 18:231-81 (2001) doi:10.1039/B100191O
* Merson-Davies LA and Cundliffe E. Analysis of five tylosin biosynthetic genes from the tyllBA region of the Streptomyces fradiae genome. Mol Microbiol 13:349-55 (1994) PMID:7984112
